Calmodulin/Calcineurin/KChIP (CaCa) Superfamily (Transporter Classification Database)
============================================================

This superfamily includes Calcium binding domains and proteins of about 220 aas. Many proteins in the Phox family (5.B.1) have N-terminal domains of about 220 aas that are homologous to the members of The Calmodulin Calcium Binding Protein (Calmodulin) Family (TC# 8.A.82) as well as the Mitochondrial EF Hand Ca2+ Uniporter Regulator (MICU) Family (TC# 8.A.44). Other proteins bearing this domain include Mitochondrial Carriers (TC# 2.A.29.23.1, 8 and 9) and the Programmed Cell Death 8 protein (O75340; TC# 3.A.5.9.1).
5.B.1 - The Phagocyte (gp91phox) NADPH Oxidase Family
8.A.44 - The Mitochondrial EF Hand Ca2+ Uniporter Regulator (MICU) Family
8.A.82 - The Calmodulin Calcium Binding Protein (Calmodulin) Family